Organism: Mus musculus
Source: PhosphoSitePlus regulatory sites

Modified sites with a known effect (3):
- T221 phosphorylation: TPGQLLKtWCGSPPY | domain Pkinase | function: enzymatic activity, inhibited; phosphorylation; enzymatic activity, induced | process: transcription, altered; signaling pathway regulation | note: induces HDAC4 phosphorylation and thus induces QSK?HDAC4 signalling | PMID 35997995; 36477534
- S551 phosphorylation: GPLGRRAsDGGANIQ | function: molecular association, regulation; enzymatic activity, inhibited | process: transcription, altered | protein binding: 14-3-3 beta (induced) | PMID 30254177; 35997995; 36477539
- S609 phosphorylation: QRYLANRsKRHTLAM | function: molecular association, regulation | process: signaling pathway regulation | protein binding: 14-3-3 beta (induced) | note: PKA-SIK signaling for the regulation of sleep need | PMID 32457359

Protein: Sik3 (SIK family kinase 3)
Protein type: EC 2.7.11.1; KINASE; Kinase, protein; Motility/polarity/chemotaxis; Protein kinase, CAMK; Protein kinase, Ser/Thr (non-receptor)
UniProt: Q6P4S6
